RSPO1: pathway-derived functional interactions
Reactome functional interaction network. Organism: Homo sapiens.

RSPO1 acts on [catalysis, shared input] RPS27A, UBA52, UBB, UBC.
RSPO1 inhibits (-) [inhibition] DKK1, LRP6.
RSPO1 is functionally linked, without direction, to [same complex, shared input] LGR4, LGR5, LGR6, RNF43, ZNRF3.